A biochemical reaction

[Equation]
AMP + H2O <=> IMP + Ammonia

[Compounds]
- H2O (C00001, H2O)
- Ammonia (C00014, NH3)
- AMP (C00020, C10H14N5O7P)
- IMP (C00130, C10H13N4O8P)

[Substrate-product pairs]
- AMP / IMP (RC00477)

[Pathways]
- Purine metabolism (map00230)
- Metabolic pathways (map01100)
- Biosynthesis of secondary metabolites (map01110)
- Nucleotide metabolism (map01232)

[Modules]
- Adenine ribonucleotide degradation, AMP => Urate (M00958)

This reaction is AMP aminohydrolase.
KEGG reaction R00181

[Enzymes]
- adenosine-phosphate deaminase (EC 3.5.4.17)
- AMP deaminase (EC 3.5.4.6)

[Orthologs]
- AMP deaminase (AMPD, K01490): human AMPD1, AMPD2, AMPD3; budding yeast AMD1; Arabidopsis FAC1

[Cross-references]
- RHEA: 14780
